Relations of Homo sapiens DARS1 in HumanCyc, through Pathway Commons
The pairs below are inferred automatically from reactions and complexes. Any citations are for those, not for the pair itself.

DARS1 catalyses a step that follows the step catalysed by ACY3; AGA [PMID 10571008]; ASPA [PMID 8449960, 16669630, 17027983, 17194761, 18280251]; ASPG [PMID 8449960, 24657844, 28542249]; ASRGL1 [PMID 8449960, 19839645, 22861376, 22891768, 24768817]; GOT1 [PMID 2241899, 7460273, 8188258, 11443076, 11714285, 30365304]; GOT1L1; SLC1A1 [PMID 8188258, 11242046, 16116111, 24578174]; SLC1A2 [PMID 8188258, 11242046, 14730707, 16116111, 24578174]; SLC1A6 [PMID 8188258, 11242046, 16116111, 24578174].
DARS1 catalyses a step that precedes the step catalysed by AK1; AK2 [PMID 5484814, 6182143, 8052601, 8078941, 8188258, 8449960 and 5 more]; AK3; AK4; AK5 [PMID 10215863]; AK7; AK8; AMPD1 [PMID 1429593, 8052601, 8078941, 8188258, 8449960, 9278442 and 5 more]; AMPD2 [PMID 1429593, 7646062, 8052601, 8078941, 8188258, 8449960 and 7 more]; AMPD3 [PMID 1429593, 8052601, 8078941, 8188258, 8449960, 9278442 and 5 more]; NT5C1A [PMID 8967393, 11133996]; NT5C1B [PMID 8052601, 8078941, 8188258, 8449960, 9278442, 11690631 and 5 more]; NT5C2; NT5C3A; NT5E.